Curated chemical-gene interactions, Comparative Toxicogenomics Database (part 8 of 20)
Organism: Mus musculus

- [Air Pollutants results in increased abundance of [Ozone co-treated with the compound]] which results in decreased expression of GARIN1A mRNA (PMID 34911549)
- [Air Pollutants results in increased abundance of [Ozone co-treated with the compound]] which results in decreased expression of GARRE1 mRNA (PMID 34911549)
- [Air Pollutants results in increased abundance of [Ozone co-treated with the compound]] which results in increased expression of GAS2L3 mRNA (PMID 34911549)
- [Air Pollutants results in increased abundance of [Ozone co-treated with the compound]] which results in decreased expression of GAS6 mRNA (PMID 34911549)
- [Air Pollutants results in increased abundance of [Ozone co-treated with the compound]] which results in decreased expression of GASK1B mRNA (PMID 34911549)
- [Air Pollutants results in increased abundance of [Ozone co-treated with the compound]] which results in decreased expression of GATA2 mRNA (PMID 34911549)
- [Air Pollutants results in increased abundance of [Ozone co-treated with the compound]] which results in increased expression of GATB mRNA (PMID 34911549)
- [Air Pollutants results in increased abundance of [Ozone co-treated with the compound]] which results in decreased expression of GBP2 mRNA (PMID 34911549)
- [Air Pollutants results in increased abundance of [Ozone co-treated with the compound]] which results in decreased expression of GBP2B mRNA (PMID 34911549)
- [Air Pollutants results in increased abundance of [Ozone co-treated with the compound]] which results in decreased expression of GBP3 mRNA (PMID 34911549)
- [Air Pollutants results in increased abundance of [Ozone co-treated with the compound]] which results in decreased expression of GBP6 mRNA (PMID 34911549)
- [Air Pollutants results in increased abundance of [Ozone co-treated with the compound]] which results in decreased expression of GBP7 mRNA (PMID 34911549)
- [Air Pollutants results in increased abundance of [Ozone co-treated with the compound]] which results in decreased expression of GBP9 mRNA (PMID 34911549)
- [Air Pollutants results in increased abundance of [Ozone co-treated with the compound]] which results in increased expression of GCLC mRNA (PMID 34911549)
- [the compound results in increased abundance of Particulate Matter] which results in increased expression of GCN1 mRNA (PMID 37981204)
- [Air Pollutants results in increased abundance of [Ozone co-treated with the compound]] which results in increased expression of GCNT4 mRNA (PMID 34911549)
- [Air Pollutants results in increased abundance of the compound] which results in increased expression of GDA mRNA (PMID 34911549)
- [Air Pollutants results in increased abundance of [Ozone co-treated with the compound]] which results in increased expression of GDF15 mRNA (PMID 34911549)
- [Air Pollutants results in increased abundance of the compound] which results in decreased expression of GDNF mRNA (PMID 34911549)
- [Air Pollutants results in increased abundance of [Ozone co-treated with the compound]] which affects the expression of GDPD2 mRNA (PMID 34911549)
- [Air Pollutants results in increased abundance of [Ozone co-treated with the compound]] which results in decreased expression of GEM mRNA (PMID 34911549)
- [Air Pollutants results in increased abundance of [Ozone co-treated with the compound]] which results in increased expression of GEMIN6 mRNA (PMID 34911549)
- [Air Pollutants results in increased abundance of [Ozone co-treated with the compound]] which results in increased expression of GEN1 mRNA (PMID 34911549)
- [Air Pollutants results in increased abundance of the compound] which results in decreased expression of GEN1 mRNA (PMID 34911549)
- [Air Pollutants results in increased abundance of [Ozone co-treated with the compound]] which results in decreased expression of GFOD1 mRNA (PMID 34911549)
- [Air Pollutants results in increased abundance of [Ozone co-treated with the compound]] which results in increased expression of GFUS mRNA (PMID 34911549)
- [Air Pollutants results in increased abundance of [Ozone co-treated with the compound]] which results in decreased expression of GGPS1 mRNA (PMID 34911549)
- [Air Pollutants results in increased abundance of [Ozone co-treated with the compound]] which results in decreased expression of GGTA1 mRNA (PMID 34911549)
- [Air Pollutants results in increased abundance of [Ozone co-treated with the compound]] which results in decreased expression of GHR mRNA (PMID 34911549)
- [Air Pollutants results in increased abundance of [Ozone co-treated with the compound]] which results in increased expression of GHRL mRNA (PMID 34911549)
- [Air Pollutants results in increased abundance of [Ozone co-treated with the compound]] which results in decreased expression of GID4 mRNA (PMID 34911549)
- [Air Pollutants results in increased abundance of [Ozone co-treated with the compound]] which results in decreased expression of GIGYF1 mRNA (PMID 34911549)
- [Air Pollutants results in increased abundance of [Ozone co-treated with the compound]] which results in decreased expression of GIMAP1 mRNA (PMID 34911549)
- [Air Pollutants results in increased abundance of [Ozone co-treated with the compound]] which results in decreased expression of GIMAP3 mRNA (PMID 34911549)
- [Air Pollutants results in increased abundance of [Ozone co-treated with the compound]] which results in decreased expression of GIMAP4 mRNA (PMID 34911549)
- [Air Pollutants results in increased abundance of [Ozone co-treated with the compound]] which results in decreased expression of GIMAP5 mRNA (PMID 34911549)
- [Air Pollutants results in increased abundance of [Ozone co-treated with the compound]] which results in decreased expression of GIMAP6 mRNA (PMID 34911549)
- [Air Pollutants results in increased abundance of [Ozone co-treated with the compound]] which results in decreased expression of GIMAP8 mRNA (PMID 34911549)
- [Air Pollutants results in increased abundance of [Ozone co-treated with the compound]] which results in decreased expression of GIMAP9 mRNA (PMID 34911549)
- [Air Pollutants results in increased abundance of [Ozone co-treated with the compound]] which results in increased expression of GINS1 mRNA (PMID 34911549)
- [Air Pollutants results in increased abundance of [Ozone co-treated with the compound]] which results in increased expression of GINS2 mRNA (PMID 34911549)
- [Air Pollutants results in increased abundance of [Ozone co-treated with the compound]] which results in increased expression of GINS3 mRNA (PMID 34911549)
- [Air Pollutants results in increased abundance of [Ozone co-treated with the compound]] which results in decreased expression of GIPC3 mRNA (PMID 34911549)
- [Air Pollutants results in increased abundance of [Ozone co-treated with the compound]] which results in decreased expression of GIT2 mRNA (PMID 34911549)
- [Air Pollutants results in increased abundance of [Ozone co-treated with the compound]] which results in increased expression of GJA1 mRNA (PMID 34911549)
- [Air Pollutants results in increased abundance of [Ozone co-treated with the compound]] which results in increased expression of GJB3 mRNA (PMID 34911549)
- [Air Pollutants results in increased abundance of [Ozone co-treated with the compound]] which results in increased expression of GJB4 mRNA (PMID 34911549)
- [Air Pollutants results in increased abundance of [Ozone co-treated with the compound]] which results in increased expression of GJB5 mRNA (PMID 34911549)
- [Air Pollutants results in increased abundance of [Ozone co-treated with the compound]] which results in decreased expression of GJB6 mRNA (PMID 34911549)
- [Air Pollutants results in increased abundance of [Ozone co-treated with the compound]] which results in decreased expression of GJC1 mRNA (PMID 34911549)
- [Air Pollutants results in increased abundance of [Ozone co-treated with the compound]] which results in increased expression of GK mRNA (PMID 34911549)
- [Air Pollutants results in increased abundance of [Ozone co-treated with the compound]] which results in decreased expression of GLB1L mRNA (PMID 34911549)
- [Air Pollutants results in increased abundance of [Ozone co-treated with the compound]] which results in decreased expression of GLB1L2 mRNA (PMID 34911549)
- [Air Pollutants results in increased abundance of [Ozone co-treated with the compound]] which results in decreased expression of GLE1 mRNA (PMID 34911549)
- [Air Pollutants results in increased abundance of [Ozone co-treated with the compound]] which results in increased expression of GLIPR2 mRNA (PMID 34911549)
- [Air Pollutants results in increased abundance of the compound] which results in increased expression of GLIPR2 mRNA (PMID 34911549)
- [Air Pollutants results in increased abundance of [Ozone co-treated with the compound]] which results in decreased expression of GLP1R mRNA (PMID 34911549)
- [Air Pollutants results in increased abundance of [Ozone co-treated with the compound]] which results in increased expression of GLRX mRNA (PMID 34911549)
- [Air Pollutants results in increased abundance of [Ozone co-treated with the compound]] which results in decreased expression of GLT1D1 mRNA (PMID 34911549)
- [Air Pollutants results in increased abundance of [Ozone co-treated with the compound]] which results in increased expression of GMDS mRNA (PMID 34911549)
- [Air Pollutants results in increased abundance of [Ozone co-treated with the compound]] which results in increased expression of GMNC mRNA (PMID 34911549)
- [Air Pollutants results in increased abundance of [Ozone co-treated with the compound]] which results in increased expression of GMNN mRNA (PMID 34911549)
- [Air Pollutants results in increased abundance of [Ozone co-treated with the compound]] which results in increased expression of GMPR mRNA (PMID 34911549)
- [Air Pollutants results in increased abundance of [Ozone co-treated with the compound]] which results in decreased expression of GNAO1 mRNA (PMID 34911549)
- [Air Pollutants results in increased abundance of [Ozone co-treated with the compound]] which results in decreased expression of GNG2 mRNA (PMID 34911549)
- [Air Pollutants results in increased abundance of [Ozone co-treated with the compound]] which results in increased expression of GNG5 mRNA (PMID 34911549)
- [Air Pollutants results in increased abundance of [Ozone co-treated with the compound]] which results in increased expression of GNL3 mRNA (PMID 34911549)
- [Air Pollutants results in increased abundance of [Ozone co-treated with the compound]] which results in decreased expression of GNMT mRNA (PMID 34911549)
- [Air Pollutants results in increased abundance of [Ozone co-treated with the compound]] which results in increased expression of GNPTAB mRNA (PMID 34911549)
- [Air Pollutants results in increased abundance of the compound] which results in increased expression of GNPTAB mRNA (PMID 34911549)
- [Air Pollutants results in increased abundance of [Ozone co-treated with the compound]] which results in increased expression of GOLM1 mRNA (PMID 34911549)
- [Air Pollutants results in increased abundance of [Ozone co-treated with the compound]] which results in decreased expression of GOLM2 mRNA (PMID 34911549)
- [Air Pollutants results in increased abundance of [Ozone co-treated with the compound]] which results in increased expression of GOT1L1 mRNA (PMID 34911549)
- [Air Pollutants results in increased abundance of [Ozone co-treated with the compound]] which results in decreased expression of GP1BA mRNA (PMID 34911549)
- [Air Pollutants results in increased abundance of the compound] which results in increased expression of GP1BA mRNA (PMID 34911549)
- [Air Pollutants results in increased abundance of [Ozone co-treated with the compound]] which results in increased expression of GP2 mRNA (PMID 34911549)
- [Air Pollutants results in increased abundance of [Ozone co-treated with the compound]] which results in decreased expression of GP5 mRNA (PMID 34911549)
- [Air Pollutants results in increased abundance of the compound] which results in increased expression of GP5 mRNA (PMID 34911549)
- [Air Pollutants results in increased abundance of [Ozone co-treated with the compound]] which results in decreased expression of GP9 mRNA (PMID 34911549)
- [Air Pollutants results in increased abundance of the compound] which results in increased expression of GP9 mRNA (PMID 34911549)
- [Air Pollutants results in increased abundance of [Ozone co-treated with the compound]] which results in increased expression of GPATCH2L mRNA (PMID 34911549)
- [Air Pollutants results in increased abundance of the compound] which results in increased expression of GPATCH2L mRNA (PMID 34911549)
- [Air Pollutants results in increased abundance of [Ozone co-treated with the compound]] which results in increased expression of GPATCH4 mRNA (PMID 34911549)
- [Air Pollutants results in increased abundance of [Ozone co-treated with the compound]] which results in increased expression of GPC1 mRNA (PMID 34911549)
- [Air Pollutants results in increased abundance of [Ozone co-treated with the compound]] which results in decreased expression of GPC3 mRNA (PMID 34911549)
- [Air Pollutants results in increased abundance of [Ozone co-treated with the compound]] which results in decreased expression of GPIHBP1 mRNA (PMID 34911549)
- [Air Pollutants results in increased abundance of [Ozone co-treated with the compound]] which results in decreased expression of GPM6B mRNA (PMID 34911549)
- [Air Pollutants results in increased abundance of [Ozone co-treated with the compound]] which results in increased expression of GPNMB mRNA (PMID 34911549)
- [Air Pollutants results in increased abundance of the compound] which results in increased expression of GPNMB mRNA (PMID 34911549)
- [Air Pollutants results in increased abundance of [Ozone co-treated with the compound]] which results in decreased expression of GPR141 mRNA (PMID 34911549)
- [Air Pollutants results in increased abundance of the compound] which results in increased expression of GPR141 mRNA (PMID 34911549)
- [Air Pollutants results in increased abundance of [Ozone co-treated with the compound]] which results in decreased expression of GPR141B mRNA (PMID 34911549)
- [Air Pollutants results in increased abundance of [Ozone co-treated with the compound]] which results in decreased expression of GPR146 mRNA (PMID 34911549)
- [Air Pollutants results in increased abundance of [Ozone co-treated with the compound]] which results in increased expression of GPR160 mRNA (PMID 34911549)
- [Air Pollutants results in increased abundance of [Ozone co-treated with the compound]] which results in decreased expression of GPR171 mRNA (PMID 34911549)
- [Air Pollutants results in increased abundance of [Ozone co-treated with the compound]] which results in decreased expression of GPR174 mRNA (PMID 34911549)
- [Air Pollutants results in increased abundance of [Ozone co-treated with the compound]] which results in decreased expression of GPR18 mRNA (PMID 34911549)
- [Air Pollutants results in increased abundance of [Ozone co-treated with the compound]] which results in decreased expression of GPR183 mRNA (PMID 34911549)
- [Air Pollutants results in increased abundance of [Ozone co-treated with the compound]] which results in decreased expression of GPR4 mRNA (PMID 34911549)
- [Air Pollutants results in increased abundance of [Ozone co-treated with the compound]] which results in decreased expression of GPR65 mRNA (PMID 34911549)
- [Air Pollutants results in increased abundance of [Ozone co-treated with the compound]] which results in decreased expression of GPR68 mRNA (PMID 34911549)
- [Air Pollutants results in increased abundance of [Ozone co-treated with the compound]] which results in increased expression of GPR85 mRNA (PMID 34911549)
- [Air Pollutants results in increased abundance of [Ozone co-treated with the compound]] which results in decreased expression of GPRASP1 mRNA (PMID 34911549)
- [Air Pollutants results in increased abundance of [Ozone co-treated with the compound]] which results in increased expression of GPRC5C mRNA (PMID 34911549)
- [Air Pollutants results in increased abundance of [Ozone co-treated with the compound]] which results in decreased expression of GPRC6A mRNA (PMID 34911549)
- [Air Pollutants results in increased abundance of [Ozone co-treated with the compound]] which results in decreased expression of GPRIN3 mRNA (PMID 34911549)
- [Air Pollutants results in increased abundance of [Ozone co-treated with the compound]] which results in decreased expression of GPSM1 mRNA (PMID 34911549)
- [Air Pollutants results in increased abundance of [Ozone co-treated with the compound]] which results in decreased expression of GPT mRNA (PMID 34911549)
- [Air Pollutants results in increased abundance of [Ozone co-treated with the compound]] which results in decreased expression of GPX3 mRNA (PMID 34911549)
- [Air Pollutants results in increased abundance of [Ozone co-treated with the compound]] which results in increased expression of GPX4 mRNA (PMID 34911549)
- [Air Pollutants results in increased abundance of [Ozone co-treated with the compound]] which results in increased expression of GPX7 mRNA (PMID 34911549)
- [Air Pollutants results in increased abundance of [Ozone co-treated with the compound]] which results in decreased expression of GRAP mRNA (PMID 34911549)
- [Air Pollutants results in increased abundance of [Ozone co-treated with the compound]] which results in decreased expression of GRAP2 mRNA (PMID 34911549)
- [Air Pollutants results in increased abundance of [Ozone co-treated with the compound]] which results in increased expression of GREM1 mRNA (PMID 34911549)
- [Air Pollutants results in increased abundance of [Ozone co-treated with the compound]] which results in decreased expression of GRIA1 mRNA (PMID 34911549)
- [Air Pollutants results in increased abundance of [Ozone co-treated with the compound]] which results in decreased expression of GRIA3 mRNA (PMID 34911549)
- [Air Pollutants results in increased abundance of [Ozone co-treated with the compound]] which results in increased expression of GRIN3A mRNA (PMID 34911549)
- [Air Pollutants results in increased abundance of the compound] which results in increased expression of GRINA mRNA (PMID 34911549)
- [Air Pollutants results in increased abundance of [Ozone co-treated with the compound]] which results in increased expression of GRIP1 mRNA (PMID 34911549)
- [Air Pollutants results in increased abundance of [Ozone co-treated with the compound]] which results in decreased expression of GRK5 mRNA (PMID 34911549)
- [Air Pollutants results in increased abundance of the compound] which results in increased expression of GSDME mRNA (PMID 34911549)
- [the compound results in increased abundance of Particulate Matter] which results in increased expression of GSE1 mRNA (PMID 37981204)
- [Air Pollutants results in increased abundance of [Ozone co-treated with the compound]] which results in decreased expression of GSG1L mRNA (PMID 34911549)
- [Air Pollutants results in increased abundance of [Ozone co-treated with the compound]] which results in decreased expression of GSN mRNA (PMID 34911549)
- [Air Pollutants results in increased abundance of [Ozone co-treated with the compound]] which results in increased expression of GSR mRNA (PMID 34911549)
- [Air Pollutants results in increased abundance of the compound] which results in increased expression of GSR mRNA (PMID 34911549)
- [Air Pollutants results in increased abundance of [Ozone co-treated with the compound]] which results in increased expression of GSTA1 mRNA (PMID 34911549)
- [Air Pollutants results in increased abundance of [Ozone co-treated with the compound]] which results in increased expression of GSTA2 mRNA (PMID 34911549)
- [Air Pollutants results in increased abundance of [Ozone co-treated with the compound]] which results in increased expression of GSTA3 mRNA (PMID 34911549)
- [Air Pollutants results in increased abundance of [Ozone co-treated with the compound]] which results in increased expression of GSTA4 mRNA (PMID 34911549)
- [Air Pollutants results in increased abundance of [Ozone co-treated with the compound]] which results in increased expression of GSTCD mRNA (PMID 34911549)
- [Air Pollutants results in increased abundance of [Ozone co-treated with the compound]] which results in decreased expression of GSTM1 mRNA (PMID 34911549)
- [Air Pollutants results in increased abundance of [Ozone co-treated with the compound]] which results in decreased expression of GSTM2 mRNA (PMID 34911549)
- [Air Pollutants results in increased abundance of [Ozone co-treated with the compound]] which results in decreased expression of GSTM7 mRNA (PMID 34911549)
- [Air Pollutants results in increased abundance of [Ozone co-treated with the compound]] which results in increased expression of GSTO1 mRNA (PMID 34911549)
- [the compound results in increased abundance of Particulate Matter] which results in increased expression of GTF2A1 mRNA (PMID 37981204)
- [Air Pollutants results in increased abundance of [Ozone co-treated with the compound]] which results in increased expression of GTF2F2 mRNA (PMID 34911549)
- [Air Pollutants results in increased abundance of [Ozone co-treated with the compound]] which results in increased expression of GTF2H5 mRNA (PMID 34911549)
- [Air Pollutants results in increased abundance of [Ozone co-treated with the compound]] which results in decreased expression of GTPBP2 mRNA (PMID 34911549)
- [Air Pollutants results in increased abundance of [Ozone co-treated with the compound]] which results in decreased expression of GUCY1A1 mRNA (PMID 34911549)
- [Air Pollutants results in increased abundance of [Ozone co-treated with the compound]] which results in decreased expression of GUCY1B1 mRNA (PMID 34911549)
- [Air Pollutants results in increased abundance of [Ozone co-treated with the compound]] which results in decreased expression of GULP1 mRNA (PMID 34911549)
- [Air Pollutants results in increased abundance of [Ozone co-treated with the compound]] which results in decreased expression of GVIN1 mRNA (PMID 34911549)
- [Air Pollutants results in increased abundance of [Ozone co-treated with the compound]] which results in decreased expression of GVIN-PS2 mRNA (PMID 34911549)
- [Air Pollutants results in increased abundance of [Ozone co-treated with the compound]] which results in decreased expression of GYPA mRNA (PMID 34911549)
- [Air Pollutants results in increased abundance of the compound] which results in increased expression of GYPA mRNA (PMID 34911549)
- [Air Pollutants results in increased abundance of [Ozone co-treated with the compound]] which results in decreased expression of GZMA mRNA (PMID 34911549)
- [Air Pollutants results in increased abundance of [Ozone co-treated with the compound]] which results in decreased expression of GZMB mRNA (PMID 34911549)
- [Air Pollutants results in increased abundance of [Ozone co-treated with the compound]] which results in increased expression of H1F10 mRNA (PMID 34911549)
- [Air Pollutants results in increased abundance of [Ozone co-treated with the compound]] which results in increased expression of H1F3 mRNA (PMID 34911549)
- [Air Pollutants results in increased abundance of [Ozone co-treated with the compound]] which results in decreased expression of H2-AA mRNA (PMID 34911549)
- [Air Pollutants results in increased abundance of [Ozone co-treated with the compound]] which results in decreased expression of H2-AB1 mRNA (PMID 34911549)
- [Air Pollutants results in increased abundance of [Ozone co-treated with the compound]] which results in increased expression of H2AC24 mRNA (PMID 34911549)
- [Air Pollutants results in increased abundance of [Ozone co-treated with the compound]] which results in increased expression of H2AX mRNA (PMID 34911549)
- [Air Pollutants results in increased abundance of [Ozone co-treated with the compound]] which results in increased expression of H2AZ1 mRNA (PMID 34911549)
- [Air Pollutants results in increased abundance of [Ozone co-treated with the compound]] which results in decreased expression of H2BC6 mRNA (PMID 34911549)
- [Air Pollutants results in increased abundance of [Ozone co-treated with the compound]] which results in decreased expression of H2-DMB1 mRNA (PMID 34911549)
- [Air Pollutants results in increased abundance of the compound] which results in decreased expression of H2-DMB1 mRNA (PMID 34911549)
- [Air Pollutants results in increased abundance of [Ozone co-treated with the compound]] which results in decreased expression of H2-DMB2 mRNA (PMID 34911549)
- [Air Pollutants results in increased abundance of [Ozone co-treated with the compound]] which results in decreased expression of H2-EB2 mRNA (PMID 34911549)
- [Air Pollutants results in increased abundance of [Ozone co-treated with the compound]] which results in decreased expression of H2-M3 mRNA (PMID 34911549)
- [Air Pollutants results in increased abundance of [Ozone co-treated with the compound]] which results in decreased expression of H2-OA mRNA (PMID 34911549)
- [Air Pollutants results in increased abundance of [Ozone co-treated with the compound]] which results in decreased expression of H2-OB mRNA (PMID 34911549)
- [Air Pollutants results in increased abundance of [Ozone co-treated with the compound]] which results in decreased expression of H2-Q10 mRNA (PMID 34911549)
- [Air Pollutants results in increased abundance of [Ozone co-treated with the compound]] which results in decreased expression of H2-Q4 mRNA (PMID 34911549)
- [Air Pollutants results in increased abundance of the compound] which results in decreased expression of H2-Q4 mRNA (PMID 34911549)
- [Air Pollutants results in increased abundance of [Ozone co-treated with the compound]] which results in decreased expression of H2-Q5 mRNA (PMID 34911549)
- [Air Pollutants results in increased abundance of [Ozone co-treated with the compound]] which results in decreased expression of H2-Q6 mRNA (PMID 34911549)
- [Air Pollutants results in increased abundance of the compound] which results in decreased expression of H2-Q6 mRNA (PMID 34911549)
- [Air Pollutants results in increased abundance of [Ozone co-treated with the compound]] which results in decreased expression of H2-Q7 mRNA (PMID 34911549)
- [Air Pollutants results in increased abundance of [Ozone co-treated with the compound]] which results in decreased expression of H2-T23 mRNA (PMID 34911549)
- [Air Pollutants results in increased abundance of [Ozone co-treated with the compound]] which results in decreased expression of H2-T24 mRNA (PMID 34911549)
- [Air Pollutants results in increased abundance of [Ozone co-treated with the compound]] which results in increased expression of H4C9 mRNA (PMID 34911549)
- [Air Pollutants results in increased abundance of [Ozone co-treated with the compound]] which results in increased expression of HACD1 mRNA (PMID 34911549)
- [Air Pollutants results in increased abundance of [Ozone co-treated with the compound]] which results in increased expression of HAPLN1 mRNA (PMID 34911549)
- [Air Pollutants results in increased abundance of [Ozone co-treated with the compound]] which results in decreased expression of HARS2 mRNA (PMID 34911549)
- [Air Pollutants results in increased abundance of [Ozone co-treated with the compound]] which results in increased expression of HAS2 mRNA (PMID 34911549)
- [Air Pollutants results in increased abundance of [Ozone co-treated with the compound]] which results in increased expression of HASPIN mRNA (PMID 34911549)
- [Air Pollutants results in increased abundance of [Ozone co-treated with the compound]] which results in increased expression of HAT1 mRNA (PMID 34911549)
- [Air Pollutants results in increased abundance of [Ozone co-treated with the compound]] which results in increased expression of HAUS1 mRNA (PMID 34911549)
- [Air Pollutants results in increased abundance of [Ozone co-treated with the compound]] which results in increased expression of HAUS4 mRNA (PMID 34911549)
- [Air Pollutants results in increased abundance of [Ozone co-treated with the compound]] which results in increased expression of HAUS7 mRNA (PMID 34911549)
- [Air Pollutants results in increased abundance of [Ozone co-treated with the compound]] which results in decreased expression of HBA-A1 mRNA (PMID 34911549)
- [Air Pollutants results in increased abundance of [Ozone co-treated with the compound]] which results in decreased expression of HBA-A2 mRNA (PMID 34911549)
- [Air Pollutants results in increased abundance of [Ozone co-treated with the compound]] which results in decreased expression of HBB-BS mRNA (PMID 34911549)
- [Air Pollutants results in increased abundance of [Ozone co-treated with the compound]] which results in decreased expression of HBB-BT mRNA (PMID 34911549)
- [Air Pollutants results in increased abundance of the compound] which results in increased expression of HBB-BT mRNA (PMID 34911549)
- [Air Pollutants results in increased abundance of [Ozone co-treated with the compound]] which results in increased expression of HBEGF mRNA (PMID 34911549)
- [Air Pollutants results in increased abundance of [Ozone co-treated with the compound]] which results in decreased expression of HCAR1 mRNA (PMID 34911549)
- [Air Pollutants results in increased abundance of [Ozone co-treated with the compound]] which results in increased expression of HCAR2 mRNA (PMID 34911549)

Compound: Soot (MeSH D053260)
